Relations of Homo sapiens SNHG12 in Comparative Toxicogenomics Database, through Pathway Commons
Gene-to-gene relations here were derived automatically, often by joining two papers through a shared chemical. They need not mean that one gene acts on the other.

SNHG12 changes the state of CASP3 [PMID 34783303]; IL1B [PMID 34783303]; TNF [PMID 34783303].
SNHG12 controls expression of BDNF [PMID 35410500]; MIR497 [PMID 35410500]; NLRX1 [PMID 35410500].
SNHG12 has its expression controlled by NOG [PMID 27188386]; PIK3CA [PMID 20453058].
SNHG12 has its state changed by AQP7 [PMID 11972053, 32406909]; AQP9 [PMID 11972053, 19341753, 32406909]; AS3MT [PMID 28537708, 32406909]; CTSL [PMID 23968587, 32406909]; GSTO1 [PMID 16930657, 32406909]; PNP [PMID 12928150, 19248796, 32406909]; SLCO1B1 [PMID 16479312, 32406909].
SNHG12 is affected by (-)-demecolcine [PMID 23649840]; (-)-epigallocatechin 3-gallate [PMID 22079256]; 2,2',4,4'-Tetrabromodiphenyl ether [PMID 19095052]; 3,4-dichloroaniline [PMID 24172598]; Arsenic [PMID 32525701]; DDT [PMID 25014179]; N-methyl-4-phenylpyridinium [PMID 34783303]; Resveratrol [PMID 23557933]; Silver [PMID 26014281]; Vincristine [PMID 23649840]; acrolein [PMID 32699268]; acrylamide [PMID 32763439]; alpha-pinene [PMID 32699268]; aristolochic acid A [PMID 33212167]; arsenite(3-) [PMID 32406909]; benzo[a]pyrene [PMID 32234424]; benzo[a]pyrene diol epoxide I [PMID 20382639]; bisphenol A [PMID 29275510]; bupivacaine [PMID 35410500]; cadmium sulfate [PMID 18654764]; calcitriol [PMID 21592394]; cisplatin [PMID 27392435]; cobalt dichloride [PMID 18654764]; copper(II) sulfate [PMID 19549813]; curcumin [PMID 17999991].
SNHG12 is affected by dorsomorphin [PMID 27188386]; ethyl methanesulfonate [PMID 23649840]; folic acid [PMID 24657277]; lead(0) [PMID 31636367]; lead(II) chloride [PMID 18654764]; methotrexate [PMID 24657277]; methyl methanesulfonate [PMID 23649840]; methylisothiazolinone [PMID 31629900]; methylmercury chloride [PMID 28001369]; nickel atom [PMID 25583101]; ozone [PMID 32699268]; paracetamol [PMID 21420995]; perfluorononanoic acid [PMID 32588087]; phenylmercury acetate [PMID 26272509, 27188386]; potassium chromate [PMID 22079256]; silicon dioxide [PMID 23806026, 25895662]; temozolomide [PMID 31758290]; testosterone [PMID 21592394]; thapsigargin [PMID 29453283]; trichostatin A [PMID 24935251]; tunicamycin [PMID 29453283]; valproic acid [PMID 23179753, 25979313, 29154799]; volatile organic compound [PMID 32699268]; zoledronic acid [PMID 20977926].
SNHG12 is in a complex with G3BP1.